Organism: Escherichia coli (strain SE11)

Sub-pathway: 5-amino-1-(5-phospho-D-ribosyl)imidazole from N(2)-formyl-N(1)-(5-phospho-D-ribosyl)glycinamide
Step 2 of 2: Phosphoribosylformylglycinamidine cyclo-ligase, gene purM (ECSE_2785), UniProt B6I571, EC 6.3.3.1
  2-formamido-N(1)-(5-O-phospho-beta-D-ribosyl)acetamidine + ATP = 5-amino-1-(5-phospho-beta-D-ribosyl)imidazole + ADP + phosphate + H(+) [RHEA:23032]
  Location: Cytoplasm
  Evidence for the pathway: by sequence model

Sub-pathway: 5-amino-1-(5-phospho-D-ribosyl)imidazole-4-carboxamide from 5-amino-1-(5-phospho-D-ribosyl)imidazole-4-carboxylate
Step 1 of 2: Phosphoribosylaminoimidazole-succinocarboxamide synthase, gene purC (ECSE_2760), UniProt B6I546, EC 6.3.2.6
  5-amino-1-(5-phospho-D-ribosyl)imidazole-4-carboxylate + L-aspartate + ATP = (2S)-2-[5-amino-1-(5-phospho-beta-D-ribosyl)imidazole-4-carboxamido]succinate + ADP + phosphate + 2 H(+) [RHEA:22628]
  Evidence for the pathway: by sequence model

Sub-pathway: 5-formamido-1-(5-phospho-D-ribosyl)imidazole-4-carboxamide from 5-amino-1-(5-phospho-D-ribosyl)imidazole-4-carboxamide (10-formyl THF route)
Step 1 of 1: Bifunctional purine biosynthesis protein PurH, gene purH (ECSE_4295), UniProt B6I5L8, EC 2.1.2.3, 3.5.4.10
  (6R)-10-formyltetrahydrofolate + 5-amino-1-(5-phospho-beta-D-ribosyl)imidazole-4-carboxamide = 5-formamido-1-(5-phospho-D-ribosyl)imidazole-4-carboxamide + (6S)-5,6,7,8-tetrahydrofolate [RHEA:22192]
  IMP + H2O = 5-formamido-1-(5-phospho-D-ribosyl)imidazole-4-carboxamide [RHEA:18445]
  Evidence for the pathway: by sequence model

Sub-pathway: IMP from 5-formamido-1-(5-phospho-D-ribosyl)imidazole-4-carboxamide
Step 1 of 1: Bifunctional purine biosynthesis protein PurH, gene purH (ECSE_4295), UniProt B6I5L8, EC 2.1.2.3, 3.5.4.10
  (6R)-10-formyltetrahydrofolate + 5-amino-1-(5-phospho-beta-D-ribosyl)imidazole-4-carboxamide = 5-formamido-1-(5-phospho-D-ribosyl)imidazole-4-carboxamide + (6S)-5,6,7,8-tetrahydrofolate [RHEA:22192]
  IMP + H2O = 5-formamido-1-(5-phospho-D-ribosyl)imidazole-4-carboxamide [RHEA:18445]
  Evidence for the pathway: by sequence model

Pathway: IMP biosynthesis via de novo pathway (purine metabolism) in Escherichia coli (strain SE11).
